Other glycan degradation - Homo sapiens (human)
KEGG pathway hsa00511
Organism: Homo sapiens (human) (Eukaryotes > Animals > Mammals > Primates)
Class: Metabolism > Glycan biosynthesis and metabolism

Genes:
- NEU3 (10825): neuraminidase 3 [K12357; EC 3.2.1.18]
- NEU4 (129807): neuraminidase 4 [K12357; EC 3.2.1.18]
- AGA (175): aspartylglucosaminidase [K01444; EC 3.5.1.26]
- MAN2B2 (23324): mannosidase alpha class 2B member 2 [K12312; EC 3.2.1.24]
- FUCA1 (2517): alpha-L-fucosidase 1 [K01206; EC 3.2.1.51]
- FUCA2 (2519): alpha-L-fucosidase 2 [K01206; EC 3.2.1.51]
- GBA1 (2629): glucosylceramidase beta 1 [K01201; EC 3.2.1.45]
- GLB1 (2720): galactosidase beta 1 [K12309; EC 3.2.1.23]
- HEXD (284004): hexosaminidase D [K14459; EC 3.2.1.52]
- HEXA (3073): hexosaminidase subunit alpha [K12373; EC 3.2.1.52]
- HEXB (3074): hexosaminidase subunit beta [K12373; EC 3.2.1.52]
- MAN2C1 (4123): mannosidase alpha class 2C member 1 [K01191; EC 3.2.1.24]
- MAN2B1 (4125): mannosidase alpha class 2B member 1 [K12311; EC 3.2.1.24]
- MANBA (4126): mannosidase beta [K01192; EC 3.2.1.25]
- NEU1 (4758): neuraminidase 1 [K01186; EC 3.2.1.18]
- NEU2 (4759): neuraminidase 2 [K12357; EC 3.2.1.18]
- GBA2 (57704): glucosylceramidase beta 2 [K17108; EC 3.2.1.45]
- ENGASE (64772): endo-beta-N-acetylglucosaminidase [K01227; EC 3.2.1.96]

Drugs:
- Alglucerase (JAN/USAN/INN); Imiglucerase (USAN/INN); Velaglucerase alfa (USAN); Taliglucerase alfa (USAN/INN); Velmanase alfa (USAN/INN)

Related pathways:
- N-Glycan biosynthesis; Glycosphingolipid biosynthesis - ganglio series
